Reaction: 2-Chloro-4-methoxyphenol + H2O2 = Acceptor + 2 H2O
Not balanced or not checked.
Compounds:
- 2-Chloro-4-methoxyphenol (MNXM165875; sabiorkM:21125), C7H7ClO2, charge 0, SMILES COC1=CC(Cl)=C(O)C=C1
- H2O2 (MNXM732620; chebi:16240), H2O2, charge 0, SMILES [H]OO[H]
- Acceptor (MNXM8975; keggC:C00028)
- H2O (WATER; mnx:WATER), H2O, charge 0, SMILES [H]O[H]

The same reaction in each source database:
- SABIO-RK: H2O2 + 2-Chloro-4-methoxyphenol = 2 H2O + Oxidized donor

Names: peroxidase
EC numbers: 1.11.1.7 (peroxidase)
Source identifiers: SABIO-RK 7073
MetaNetX MNXR133168
